mTOR Signaling Pathway
Diet, Microbiota, and Colorectal Cancer. Tatiana P. Grazioso, et al. iScience. 2019 Nov 22;21:168-187. PMC6889474, F3

Possible Homo sapiens genes, matched automatically to the figure's text: PTEN, SGK1, PDK1, TSC1, TSC2, RHEB, MCRS1, EIF4E, EIF4B, EEF2K
Possible Mus musculus genes, matched automatically to the figure's text: Pten, Sgk1, Pdk1, Tsc1, Tsc2, Rheb, Mcrs1, Eif4e, Eif4b, Eef2k
